# HPT1, homogentisate phytyltransferase 1 (Arabidopsis thaliana)

Lipid-related gene in the LIPID MAPS Proteome Database (LMP010487). Gene ID 816412. UniProt Q8VWJ1.

Synonyms: ATHPT; F19F24.15; F19F24_15; HOMOGENTISATE PHYTYLTRANSFERASE; homogentisate phytyltransferase 1; HPT1; TOCOPHEROL PHYTYLTRANSFERASE; TOCOPHEROL POLYPRENYLTRANSFERASE; TPT1; VITAMIN E 2; VTE2
EC Number: 2.5.1.115
Summary: Encodes homogentisate phytyltransferase involved in tocopherol biosynthesis. Has impact on seed longevity and plays a role in the adaptation to low temperature stress, notably phloem loading.
Catalytic Activity: Phytyl diphosphate + homogentisate = diphosphate + 2-methyl-6-phytylbenzene-1,4-diol + CO(2). {ECO:0000269 PubMed:16989822}.
Disruption Phenotype: Reduced seed longevity, severe seedling growth defects during germination and high levels of lipid hydroperoxides and hydroxy fatty acids. {ECO:0000269 PubMed:12586887}.
Function: Involved in the synthesis of tocopherol (vitamin E). Catalyzes the condensation of homogentisate and phytyl diphosphate to form dimethylphytylhydrquinone. Low activity with geranylgeranyl diphosphate as substrate, but no activity with farnesyl diphosphate or solanesyl diphosphate. Tocopherol functions to limit lipid oxidation during seed desiccation, quiescence and germination and early seedling development. Protects thylakoid membrane lipids from photooxidation and is required for low-temperature adaptation. {ECO:0000269 PubMed:11706191, ECO:0000269 PubMed:12011362, ECO:0000269 PubMed:12586887, ECO:0000269 PubMed:16258032, ECO:0000269 PubMed:16989822, ECO:0000269 PubMed:17012603, ECO:0000269 PubMed:18314499, ECO:0000269 PubMed:20691023, ECO:0000269 PubMed:20837525, ECO:0000269 PubMed:21223386}.
Pathway: Cofactor biosynthesis; tocopherol biosynthesis.
Similarity: Belongs to the UbiA prenyltransferase family. {ECO:0000305}.
Subcellular Location: Plastid, chloroplast membrane {ECO:0000269 PubMed:21223386}; Multi-pass membrane protein {ECO:0000255}.
KEGG pathways: Biosynthesis of secondary metabolites; Metabolic pathways; Ubiquinone and other terpenoid-quinone biosynthesis
GO function: homogentisate phytyltransferase activity (IDA)
GO process: cell wall organization (IMP); phloem sucrose loading (IMP); regulation of defense response (IMP); response to temperature stimulus (IMP); unsaturated fatty acid biosynthetic process (IMP); vitamin E biosynthetic process (IMP)
GO component: chloroplast (ISS); integral component of membrane (IEA); thylakoid (IEA)
Domains: UbiA prenyltransferase family